Transport Outer Membrane in Escherichia coli IAI39
Subsystem of iECIAI39_1322, a genome-scale metabolic model of Escherichia coli IAI39. It holds 1 reaction and 4 genes.

1. Salmochelin S4 Fe III transport via ton system extracellular
   H+ [periplasm] + Salmochelin-S4-Fe-III [extracellular space] -> H+ [cytosol] + Salmochelin-S4-Fe-III [periplasm]
   Genes: fepA [ECIAI39_0560] and tonB [ECIAI39_1589] and exbD [ECIAI39_3500] and exbB [ECIAI39_3501]
   MetaNetX MNXR104258